CTP biosynthesis via de novo pathway in Hydrogenobaculum sp. (strain Y04AAS1)

Class: Pyrimidine metabolism

Sub-pathway: CTP from UDP
Step 2 of 2: CTP synthase, gene pyrG (HY04AAS1_1563), UniProt B4U6A9, EC 6.3.4.2
  UTP + L-glutamine + ATP + H2O = CTP + L-glutamate + ADP + phosphate + 2 H(+) [RHEA:26426]
  L-glutamine + H2O = L-glutamate + NH4(+) [RHEA:15889]
  UTP + NH4(+) + ATP = CTP + ADP + phosphate + 2 H(+) [RHEA:16597]
  Regulation: Allosterically activated by GTP, when glutamine is the substrate; GTP has no effect on the reaction when ammonia is the substrate. The allosteric effector GTP functions by stabilizing the protein conformation that binds the tetrahedral intermediate(s) formed during glutamine hydrolysis. Inhibited by the product CTP, via allosteric rather than competitive inhibition.
  Evidence for the pathway: by sequence model
